Reaction: pool <-> XIAP (SABIO-RK)

Homo sapiens: enzyme, XIAP (P98170). Source: Mathematical modeling identifies inhibitors of apoptosis as mediators of positive feedback and bistability (PMID 16978046).
  - pool => XIAP